# References for The Alteromonas phage P24 Coat Protein (P24CP) Family (TC 9.B.354)

Pannwitt, S., M. Stangl, and D. Schneider. (2019). Lipid Binding Controls Dimerization of the Coat Protein p24 Transmembrane Helix. Biophys. J. 117: 1554-1562.